Reaction: H(+) (MNXM1) + (2Z,4E)-2,3,5-trichloromuconate (MNXM5433) = chloride (MNXM735978) + 2,5-Dichloro-carboxymethylenebut-2-en-4-olide (MNXM738002)
Mass and charge balanced.
Compounds:
- H(+) (MNXM1; mnx:PROTON), H, charge 1, SMILES [H+]
- (2Z,4E)-2,3,5-trichloromuconate (MNXM5433; chebi:19298), C6HCl3O4, charge -2, SMILES O=C([O-])/C(Cl)=C(Cl)\C=C(\Cl)C(=O)[O-]
- chloride (MNXM735978; chebi:17996), Cl, charge -1, SMILES [Cl-]
- 2,5-Dichloro-carboxymethylenebut-2-en-4-olide (MNXM738002; chebi:31075), C6H2Cl2O4, charge 0, SMILES O=C1O/C(=C(/Cl)C(=O)O)C=C1Cl

The same reaction in each source database:
- KEGG: 2,3,5-Trichloro-cis,cis-muconate <=> 2,5-Dichloro-carboxymethylenebut-2-en-4-olide + Hydrochloric acid
- ModelSEED: 2,3,5-Trichloro-cis,cis-muconate = Cl- + 2,5-Dichloro-carboxymethylenebut-2-en-4-olide

Names: 2-chloro-2,5-dihydro-5-oxofuran-2-acetate lyase; R06834; chloromuconate cycloisomerase
EC numbers: 5.5.1.7 (chloromuconate cycloisomerase)
Source identifiers: KEGG R06834, ModelSEED rxn04649
MetaNetX MNXR110579
